Left side:
- glycoursodeoxycholate: CHEBI:132030; formula C26H42NO5, charge -1; SMILES C[C@H](CCC(=O)NCC(=O)[O-])[C@H]1CC[C@H]2[C@@H]3[C@@H](O)C[C@@H]4C[C@H](O)CC[C@]4(C)[C@H]3CC[C@]12C
- 3'-phosphoadenylyl sulfate [3'-phosphonato-5'-adenylyl sulfate(4−)]: CHEBI:58339; formula C10H11N5O13P2S, charge -4; SMILES Nc1ncnc2c1ncn2[C@@H]1O[C@H](COP(=O)([O-])OS(=O)(=O)[O-])[C@@H](OP(=O)([O-])[O-])[C@H]1O
Right side:
- glycoursodeoxycholate 3-sulfate [glycoursodeoxycholate 3-sulfate(2−)]: CHEBI:234531; formula C26H41NO8S, charge -2; SMILES C[C@H](CCC(=O)NCC(=O)[O-])[C@H]1CC[C@H]2[C@@H]3[C@@H](O)C[C@@H]4C[C@H](OS(=O)(=O)[O-])CC[C@]4(C)[C@H]3CC[C@]12C
- adenosine 3',5'-bisphosphate [adenosine 3',5'-bismonophosphate(4−)]: CHEBI:58343; formula C10H11N5O10P2, charge -4; SMILES Nc1ncnc2c1ncn2[C@@H]1O[C@H](COP(=O)([O-])[O-])[C@@H](OP(=O)([O-])[O-])[C@H]1O
- H(+) [hydron]: CHEBI:15378; formula H, charge 1; SMILES [H+]
Reaction SMILES (left to right): [H][C@@]12C[C@H](O)CC[C@]1(C)[C@@]1([H])CC[C@@]3(C)[C@@]([H])(CC[C@]3([H])[C@H](C)CCC(=O)NCC(=O)[O-])[C@]1([H])[C@@H](O)C2.NC1=NC=NC2=C1N=CN2[C@@H]1O[C@H](COP(=O)([O-])OS(=O)(=O)[O-])[C@@H](OP(=O)([O-])[O-])[C@H]1O>>[H][C@@]12C[C@H](OS(=O)(=O)[O-])CC[C@]1(C)[C@@]1([H])CC[C@@]3(C)[C@@]([H])(CC[C@]3([H])[C@H](C)CCC(=O)NCC(=O)[O-])[C@]1([H])[C@@H](O)C2.NC1=NC=NC2=C1N=CN2[C@@H]1O[C@H](COP(=O)([O-])[O-])[C@@H](OP(=O)([O-])[O-])[C@H]1O.[H+]
Status: approved, chemically balanced.

Enzymes curated in Swiss-Prot (4 proteins, 4 organisms):
- Homo sapiens (Human): SULT2A1, Sulfotransferase 2A1 (Q06520; physiological direction left-to-right; experimental; PMID:20102295)
- Macaca fascicularis (Crab-eating macaque) (Cynomolgus monkey): SULT2A1, Sulfotransferase 2A1 (P52842; physiological direction left-to-right; by similarity)
- Mus musculus (Mouse): Sult2a1, Sulfotransferase 2A1 (P52843; physiological direction left-to-right; by similarity)
- Rattus norvegicus (Rat): Sult2a1, Sulfotransferase 2A1 (P15709; physiological direction left-to-right; by similarity)

Literature: PMID:20102295

These participants make up RHEA:85735: glycoursodeoxycholate + 3'-phosphoadenylyl sulfate = glycoursodeoxycholate 3-sulfate + adenosine 3',5'-bisphosphate + H(+)
